An enzyme

## Reaction
* acyl-CoA + sn-glycerol 3-phosphate = CoA + 1-acyl-sn-glycerol 3-phosphate

## Reactions in KEGG
* Acyl-[acyl-carrier protein] + sn-Glycerol 3-phosphate <=> 1-Acyl-sn-glycerol 3-phosphate + Acyl-carrier protein (R09380)
* sn-Glycerol 3-phosphate + Acyl-CoA <=> 1-Acyl-sn-glycerol 3-phosphate + CoA (R00851)
* 2,3-Dehydroacyl-CoA + sn-Glycerol 3-phosphate <=> CoA + 1-Acyl-sn-glycerol 3-phosphate (R02617)

## Substrates
* acyl-CoA; sn-glycerol 3-phosphate

## Products
* CoA; 1-acyl-sn-glycerol 3-phosphate

## Pathways
* Glycerolipid metabolism (map00561)
* Glycerophospholipid metabolism (map00564)
* Metabolic pathways (map01100)
* Biosynthesis of secondary metabolites (map01110)

This enzyme is glycerol-3-phosphate 1-O-acyltransferase.
EC 2.3.1.15
Class: Transferases > Acyltransferases > Transferring groups other than aminoacyl groups
Systematic name: acyl-CoA:sn-glycerol-3-phosphate 1-O-acyltransferase
Also called: alpha-glycerophosphate acyltransferase; 3-glycerophosphate acyltransferase; ACP:sn-glycerol-3-phosphate acyltransferase; glycerol 3-phosphate acyltransferase; glycerol phosphate acyltransferase; glycerol phosphate transacylase; glycerophosphate acyltransferase; glycerophosphate transacylase; sn-glycerol 3-phosphate acyltransferase; sn-glycerol-3-phosphate acyltransferase; glycerol-3-phosphate O-acyltransferase (ambiguous)

## Comment
* Acyl-[acyl-carrier protein] can also act as acyl donor. The enzyme acts only on derivatives of fatty acids of chain length larger than C10.

## Orthologs
* glycerol-3-phosphate O-acyltransferase (plsB, K00631): E. coli plsB
* glycerol-3-phosphate O-acyltransferase (ATS1, K00630): Arabidopsis ATS1
* glycerol-3-phosphate O-acyltransferase 3/4 (GPAT3_4, AGPAT9, K13506): human GPAT4, GPAT3; Arabidopsis GPAT9
* glycerol-3-phosphate O-acyltransferase / dihydroxyacetone phosphate acyltransferase (GAT, K13507): budding yeast SCT1, GPT2
* glycerol-3-phosphate O-acyltransferase 1/2 (GPAT1_2, K00629): human 128966744, GPAT2, GPAM
* glycerol-3-phosphate acyltransferase (GPAT, K13508): Arabidopsis GPAT4, GPAT2, GPAT1, GPAT6, GPAT5, GPAT8, GPAT3, GPAT7

## History
* EC 2.3.1.15 created 1961, modified 1976, modified 1990

## References
* Bertrams M and Heinz E. Positional Specificity and Fatty Acid Selectivity of Purified sn-Glycerol 3-Phosphate Acyltransferases from Chloroplasts. Plant Physiol 68:653-657 (1981) PMID:16661974
* Frentzen M et al. Specificities and selectivities of glycerol-3-phosphate acyltransferase and monoacylglycerol-3-phosphate acyltransferase from pea and spinach chloroplasts. Eur J Biochem 129:629-36 (1983) PMID:6825679
* Green PR et al. Partial NH2- and COOH-terminal sequence and cyanogen bromide peptide analysis of Escherichia coli sn-glycerol-3-phosphate acyltransferase. J Biol Chem 258:10862-6 (1983) PMID:6350296
* Yamashita S and Numa S. Partial purification and properties of glycerophosphate acyltransferase from rat liver. Formation of 1-acylglycerol 3-phosphate from sn-glycerol 3-phosphate and palmityl coenzyme A. Eur J Biochem 31:565-73 (1972) PMID:4650158
